Organism: Homo sapiens
Source: HGNC, mainclass

Members (78):
1. GPR101, GPR119, GPR12, GPR132, GPR135, GPR139, GPR141, GPR142, GPR146, GPR148, GPR149, GPR15, GPR150, GPR151, GPR152, GPR153, GPR160, GPR161, GPR162, GPR17, GPR171, GPR173, GPR174, GPR176, GPR18, GPR182, GPR183, GPR19, GPR20, GPR21, GPR22, GPR25, GPR26, GPR27, GPR3, GPR31, GPR32, GPR33, GPR34, GPR35, GPR37, GPR37L1, GPR39, GPR4, GPR42, GPR45, GPR50, GPR52, GPR55, GPR6
2. GPR61, GPR62, GPR63, GPR65, GPR68, GPR75, GPR78, GPR82, GPR83, GPR84, GPR85, GPR87, GPR88, LGR4, LGR5, LGR6, MAS1, MAS1L, MRGPRD, MRGPRE, MRGPRF, MRGPRG, MRGPRX1, MRGPRX2, MRGPRX3, MRGPRX4, P2RY10, P2RY8

Category: G protein-coupled receptors, Class A orphans